Reaction: a 4,5-saturated-(3E)-enoyl-CoA + NADP(+) = a (2E,4E)-dienoyl-CoA + NADPH
Not balanced or not checked.
Compounds:
- a 4,5-saturated-(3E)-enoyl-CoA (MNXM151063; chebi:85493), C26H37N7O17P3S*, charge -4, SMILES [*]C/C=C/CC(=O)SCCNC(=O)CCNC(=O)[C@H](O)C(C)(C)COP(=O)([O-])OP(=O)([O-])OC[C@H]1O[C@@H](N2C=NC3=C2N=CN=C3N)[C@H](O)[C@@H]1OP(=O)([O-])[O-]
- NADP(+) (MNXM5; chebi:58349), C21H25N7O17P3, charge -3, SMILES NC(=O)C1=CC=C[N+]([C@@H]2O[C@H](COP(=O)([O-])OP(=O)([O-])OC[C@H]3O[C@@H](N4C=NC5=C4N=CN=C5N)[C@H](OP(=O)([O-])[O-])[C@@H]3O)[C@@H](O)[C@H]2O)=C1
- a (2E,4E)-dienoyl-CoA (MNXM729023; chebi:85101), C26H35N7O17P3S*, charge -4, SMILES [*]/C=C/C=C/C(=O)SCCNC(=O)CCNC(=O)[C@H](O)C(C)(C)COP(=O)([O-])OP(=O)([O-])OC[C@H]1O[C@@H](N2C=NC3=C2N=CN=C3N)[C@H](O)[C@@H]1OP(=O)([O-])[O-]
- NADPH (MNXM738702; chebi:57783), C21H26N7O17P3, charge -4, SMILES NC(=O)C1=CN([C@@H]2O[C@H](COP(=O)([O-])OP(=O)([O-])OC[C@H]3O[C@@H](N4C=NC5=C4N=CN=C5N)[C@H](OP(=O)([O-])[O-])[C@@H]3O)[C@@H](O)[C@H]2O)C=CC1

The same reaction in each source database:
- Rhea: a (2E,4E)-dienoyl-CoA + NADPH + H(+) = a 4,5-saturated-(3E)-enoyl-CoA + NADP(+)

Names: 2,4-dienoyl-CoA reductase [(3E)-enoyl-CoA-producing]
EC numbers: 1.3.1.124 (2,4-dienoyl-CoA reductase [(3E)-enoyl-CoA-producing])
Source identifiers: Rhea 45912
MetaNetX MNXR168765
